A mathematical model (Plasmodium knowlesi)

Compartments: unnamed (size 1) BTO:0000757

Species
- SerE: symbol mw73259e20_240e_4f3a_b2e0_9ca248658898; initial 0.0001; fixed; CHEBI:17822
- Ser: symbol mw15abaa48_d7d0_4845_ae04_c573d289d495; initial 0; CHEBI:17822
- PS: symbol mwfcfaf604_14d4_47a6_b021_226d1fb5497c; initial 0; CHEBI:72738
- Etn: symbol mw8796c919_9251_4970_8f87_0bca9ecfeb5c; initial 0; CHEBI:16000
- PEtn: symbol mw849ed3fd_87d9_44d2_9f3e_4d631b900d41; initial 0; CHEBI:17553
- PCho: symbol mwcb834e43_dc57_45ae_9452_f4c10955caf1; initial 0; CHEBI:18132
- PE: symbol mwf166ad55_4ff0_49fb_95d2_b657ad7653d5; initial 0; CHEBI:16038
- PC: symbol mwee54b5b4_b8c0_41df_8dda_5b160c5e10a5; initial 0; CHEBI:49183
- ChoE: symbol mw919f8a86_e702_4b24_9cd7_adad694fcf9b; initial 5e-05; fixed; CHEBI:15354
- Cho: symbol mw812f63db_4cb0_40ad_b92b_9874be969dfe; initial 0; CHEBI:15354
- EtnE: symbol mw08818dfe_fb12_45cc_8c1d_d965f142d0ce; initial 0; fixed; CHEBI:16000

Reactions
1. R1: SerE => Ser
   modifiers: SerE
   rate = mwee07eca4_0806_4cc3_a6ab_9226ee79be6c * mw73259e20_240e_4f3a_b2e0_9ca248658898 / (mw8f20c25d_9700_4822_b5f9_fe243e001091 + mw73259e20_240e_4f3a_b2e0_9ca248658898)
2. R2: Ser => PS
   modifiers: Ser
   rate = mw7ce1b6a3_e65e_4aaa_9c32_aeefb420f0ea * mw15abaa48_d7d0_4845_ae04_c573d289d495 / (mw85485398_9f97_408c_bca6_90f0a8377eae + mw15abaa48_d7d0_4845_ae04_c573d289d495)
3. R3: Ser => Etn
   modifiers: Ser
   rate = mw798d0b02_925e_471b_a372_526d681cc370 * mw15abaa48_d7d0_4845_ae04_c573d289d495 / (mwd3807289_133c_4621_8087_366621f553d3 + mw15abaa48_d7d0_4845_ae04_c573d289d495)
4. R4: Etn => PEtn
   modifiers: Etn
   rate = mw2439178f_a48f_4425_82f9_13267b917b85 * mw8796c919_9251_4970_8f87_0bca9ecfeb5c / (mw5c4edb54_cfd9_43af_b70b_e9ff1b44dc55 + mw8796c919_9251_4970_8f87_0bca9ecfeb5c)
5. R5: PEtn => PCho
   modifiers: PEtn
   rate = mw961dacfa_f443_4814_ad6c_a27c04e74268 * mw849ed3fd_87d9_44d2_9f3e_4d631b900d41 / (mw15ba24b5_7a87_479e_9be7_261b12cbdb63 + mw849ed3fd_87d9_44d2_9f3e_4d631b900d41)
6. R6: PS => PE
   modifiers: PS
   rate = mw9f56ecc5_c22b_4f8c_8b82_90e2a6d9e364 * mwfcfaf604_14d4_47a6_b021_226d1fb5497c / (mw18bbabcb_d229_4d91_99f1_484f2ba8f020 + mwfcfaf604_14d4_47a6_b021_226d1fb5497c)
7. R7: PEtn => PE
   modifiers: PEtn
   rate = mwba0debe9_c575_4f5a_a980_e2b6857ff053 * mw849ed3fd_87d9_44d2_9f3e_4d631b900d41 / (mwffba86ff_a560_401a_93d6_c0e30bf42c87 + mw849ed3fd_87d9_44d2_9f3e_4d631b900d41)
8. R8: PCho => PC
   modifiers: PCho
   rate = mw231a5907_d1ee_4a43_83ab_abb72f19502c * mwcb834e43_dc57_45ae_9452_f4c10955caf1 / (mwaf289d12_4291_4651_8bd1_82e321e476a4 + mwcb834e43_dc57_45ae_9452_f4c10955caf1)
9. R9: PE => PC
   modifiers: PE
   rate = mw1a53a2cb_a3a7_40d7_ae07_4d93ad1123a3 * mwf166ad55_4ff0_49fb_95d2_b657ad7653d5 / (mw4035a2c9_3cda_467c_83cc_8f9c2902abaf + mwf166ad55_4ff0_49fb_95d2_b657ad7653d5)
10. R10: PC => PS
   modifiers: PC
   rate = mwf7d1ff9f_1734_4232_9a96_037b31b193b0 * mwee54b5b4_b8c0_41df_8dda_5b160c5e10a5 / (mw7d57aa6b_1bfb_4472_b555_919263d9eaf9 + mwee54b5b4_b8c0_41df_8dda_5b160c5e10a5)
11. R11: PE => PS
   modifiers: PE
   rate = mw5ffad843_5f02_419d_ba99_6e1f9b7e6b7b * mwf166ad55_4ff0_49fb_95d2_b657ad7653d5 / (mw3046ca21_42a2_4a4b_89c4_9d6ca3d927c5 + mwf166ad55_4ff0_49fb_95d2_b657ad7653d5)
12. R12: PC => (nothing)
   modifiers: PC
   rate = mw87bb1238_3292_467e_bfe3_ff7f1e64a351 * mwee54b5b4_b8c0_41df_8dda_5b160c5e10a5 / (mw371071cd_ec20_4517_acc1_08dfdc871e87 + mwee54b5b4_b8c0_41df_8dda_5b160c5e10a5)
13. R13: PS => (nothing)
   modifiers: PS
   rate = mw5b225cdc_783f_4a15_93db_e960a2398b8e * mwfcfaf604_14d4_47a6_b021_226d1fb5497c / (mw27f524cb_75b3_401c_8533_99d6f27af654 + mwfcfaf604_14d4_47a6_b021_226d1fb5497c)
14. R14: PE => (nothing)
   modifiers: PS (raises the rate)
   rate = mwc623d82f_a94e_4460_9aed_444597a728c2 * mwfcfaf604_14d4_47a6_b021_226d1fb5497c / (mwbf296afc_5e4f_4819_8028_06b20d7af7ca + mwfcfaf604_14d4_47a6_b021_226d1fb5497c)
15. R15: ChoE => Cho
   modifiers: ChoE
   rate = mw91e15e1e_c73e_4866_ab2b_8225a32b7610 * mw919f8a86_e702_4b24_9cd7_adad694fcf9b / (mwf5cecb8f_89f8_4fba_b39b_b517d0bef2ce + mw919f8a86_e702_4b24_9cd7_adad694fcf9b)
16. R16: Cho => PCho
   modifiers: Cho
   rate = mwff26437c_166b_4946_ad35_f13df6145780 * mw812f63db_4cb0_40ad_b92b_9874be969dfe / (mw284c519a_cc2b_4a98_99ce_5a4471af99e1 + mw812f63db_4cb0_40ad_b92b_9874be969dfe)
17. R17: EtnE <=> Etn
   modifiers: EtnE, Etn
   rate = mw2cd81e51_eb11_4e2c_b609_b2f802438a6b * mw08818dfe_fb12_45cc_8c1d_d965f142d0ce - mwff99ad6c_8951_4d58_a836_cf2d3d08ac86 * mw8796c919_9251_4970_8f87_0bca9ecfeb5c

Parameters
mwee07eca4_0806_4cc3_a6ab_9226ee79be6c (Vm1) = 3.40936e-06 mole/liter/minute; mw8f20c25d_9700_4822_b5f9_fe243e001091 (km1) = 0.000362894 mole/liter; mw7ce1b6a3_e65e_4aaa_9c32_aeefb420f0ea (Vm2) = 1.30568e-06 mole/liter/minute; mw85485398_9f97_408c_bca6_90f0a8377eae (km2) = 0.000796723 mole/liter; mw798d0b02_925e_471b_a372_526d681cc370 (Vm3) = 2.62039e-06 mole/liter/minute; mwd3807289_133c_4621_8087_366621f553d3 (km3) = 2.39591e-05 mole/liter; mw2439178f_a48f_4425_82f9_13267b917b85 (Vm4) = 8.62083e-06 mole/liter/minute; mw5c4edb54_cfd9_43af_b70b_e9ff1b44dc55 (km4) = 0.000108608 mole/liter; mw961dacfa_f443_4814_ad6c_a27c04e74268 (Vm5) = 1.07806e-06 mole/liter/minute; mw15ba24b5_7a87_479e_9be7_261b12cbdb63 (km5) = 0.000122224 mole/liter; mw9f56ecc5_c22b_4f8c_8b82_90e2a6d9e364 (Vm6) = 2.24519e-06 mole/liter/minute; mw18bbabcb_d229_4d91_99f1_484f2ba8f020 (km6) = 0.000203868 mole/liter
mwba0debe9_c575_4f5a_a980_e2b6857ff053 (Vm7) = 5.61353e-06 mole/liter/minute; mwffba86ff_a560_401a_93d6_c0e30bf42c87 (km7) = 0.000227368 mole/liter; mw231a5907_d1ee_4a43_83ab_abb72f19502c (Vm8) = 4.12788e-07 mole/liter/minute; mwaf289d12_4291_4651_8bd1_82e321e476a4 (km8) = 3.10499e-05 mole/liter; mw1a53a2cb_a3a7_40d7_ae07_4d93ad1123a3 (Vm9) = 0.00141678 mole/liter/minute; mw4035a2c9_3cda_467c_83cc_8f9c2902abaf (km9) = 0.321125 mole/liter; mwf7d1ff9f_1734_4232_9a96_037b31b193b0 (Vm10) = 6.97333e-07 mole/liter/minute; mw7d57aa6b_1bfb_4472_b555_919263d9eaf9 (km10) = 3.76085e-06 mole/liter; mw5ffad843_5f02_419d_ba99_6e1f9b7e6b7b (Vm11) = 8.99055e-05 mole/liter/minute; mw3046ca21_42a2_4a4b_89c4_9d6ca3d927c5 (km11) = 0.171123 mole/liter; mw87bb1238_3292_467e_bfe3_ff7f1e64a351 (Vm12) = 1.56628e-06 mole/liter/minute; mw371071cd_ec20_4517_acc1_08dfdc871e87 (km12) = 2.41308e-05 mole/liter
mw5b225cdc_783f_4a15_93db_e960a2398b8e (Vm13) = 1.53754e-06 mole/liter/minute; mw27f524cb_75b3_401c_8533_99d6f27af654 (km13) = 0.000203777 mole/liter; mwc623d82f_a94e_4460_9aed_444597a728c2 (Vm14) = 0.000773753 mole/liter/minute; mwbf296afc_5e4f_4819_8028_06b20d7af7ca (km14) = 0.155165 mole/liter; mw91e15e1e_c73e_4866_ab2b_8225a32b7610 (Vm15) = 2.32433e-07 mole/liter/minute; mwf5cecb8f_89f8_4fba_b39b_b517d0bef2ce (km15) = 0.000102327 mole/liter; mwff26437c_166b_4946_ad35_f13df6145780 (Vm16) = 5.55658e-07 mole/liter/minute; mw284c519a_cc2b_4a98_99ce_5a4471af99e1 (km16) = 3.04073e-05 mole/liter; mw2cd81e51_eb11_4e2c_b609_b2f802438a6b (kf17) = 0.0005 1/minute; mwff99ad6c_8951_4d58_a836_cf2d3d08ac86 (kb17) = 0.00013281 1/minute

This is Sen2013 - Phospholipid Synthesis in P.knowlesi (BioModels BIOMD0000000495).

Organism: Plasmodium knowlesi
Publication: PMID 24209716
Annotated as: GO:0008654

Sen2013 - Phospholipid Synthesis in P.knowlesi
The model describes the multiple phospholipid synthetic pathways in Plasmodium knowlesi.
This model is described in the article:
Kinetic modelling of phospholipid synthesis in Plasmodium knowlesi unravels crucial steps and relative importance of multiple pathways.
Sen P, Vial HJ, Radulescu O.
BMC Syst Biol 2013 Nov; 7(1): 123
Abstract:
BACKGROUND: Plasmodium is the causal parasite of malaria, infectious disease responsible for the death of up to one million people each year. Glycerophospholipid and consequently membrane biosynthesis are essential for the survival of the parasite and are targeted by a new class of antimalarial drugs developed in our lab. In order to understand the highly redundant phospholipid synthethic pathways and eventual mechanism of resistance to various drugs, an organism specific kinetic model of these metabolic pathways need to be developed in Plasmodium species. RESULTS: Fluxomic data were used to build a quantitative kinetic model of glycerophospholipid pathways in Plasmodium knowlesi. In vitro incorporation dynamics of phospholipids unravels multiple synthetic pathways. A detailed metabolic network with values of the kinetic parameters (maximum rates and Michaelis constants) has been built. In order to obtain a global search in the parameter space, we have designed a hybrid, discrete and continuous, optimization method. Discrete parameters were used to sample the cone of admissible fluxes, whereas the continuous Michaelis and maximum rates constants were obtained by local minimization of an objective function.The model was used to predict the distribution of fluxes within the network of various metabolic precursors.The quantitative analysis was used to understand eventual links between different pathways. The major source of phosphatidylcholine (PC) is the CDP-choline Kennedy pathway.In silico knock-out experiments showed comparable importance of phosphoethanolamine-N-methyltransferase (PMT) and phosphatidylethanolamine-N-methyltransferase (PEMT) for PC synthesis.The flux values indicate that, major part of serine derived phosphatidylethanolamine (PE) is formed via serine decarboxylation, whereas major part of phosphatidylserine (PS) is formed by base-exchange reactions.Sensitivity analysis of CDP-choline pathway shows that the carrier-mediated choline entry into the parasite and the phosphocholine cytidylyltransferase reaction have the largest sensitivity coefficients in this pathway, but does not distinguish a reaction as an unique rate-limiting step.
CONCLUSION: We provide a fully parametrized kinetic model for the multiple phospholipid synthetic pathways in P. knowlesi. This model has been used to clarify the relative importance of the various reactions in these metabolic pathways. Future work extensions of this modelling strategy will serve to elucidate the regulatory mechanisms governing the development of Plasmodium during its blood stages, as well as the mechanisms of action of drugs on membrane biosynthetic pathways and eventual mechanisms of resistance.